CNTF: pathway-derived functional interactions
Reactome functional interaction network. Organism: Homo sapiens.

CNTF is functionally linked, without direction, to [same complex, shared input] CNTFR, IL6ST, JAK1, JAK2, LIFR.